# 4-hydroxybenzoate transporter PcaK (pcaK, PA0235)

Organism: Pseudomonas aeruginosa PAO1
Location: Cytoplasmic Membrane
General function: transport, carbon utilization, aromatic compound catabolic process, cellular catabolic process, transmembrane transport
Specific function: transporter activity

## Reactions
4-hydroxybenzoate[periplasm] => 4-hydroxybenzoate[cytosol]

## Gene Ontology
Component: membrane; integral component of membrane
Function: transporter activity
Process: transport; carbon utilization; aromatic compound catabolic process; cellular catabolic process; transmembrane transport